Malonyl-CoA biosynthesis in Allochromatium vinosum (strain ATCC 17899 / DSM 180 / NBRC 103801 / NCIMB 10441 / D) (Chromatium vinosum)

Class: Lipid metabolism

Sub-pathway: malonyl-CoA from acetyl-CoA
Step 1 of 1: Biotin carboxylase, gene accC (Alvin_1906), UniProt O52058, EC 6.3.4.14
  N(6)-biotinyl-L-lysyl-[protein] + hydrogencarbonate + ATP = N(6)-carboxybiotinyl-L-lysyl-[protein] + ADP + phosphate + H(+) [RHEA:13501]
  Cofactors: Mg(2+), Mn(2+)
